Nicorandil
Homo sapiens, Comparative Toxicogenomics Database, MeSH D020108

Effects on cell and tissue processes:
- Glyburide inhibits the reaction [Nicorandil results in increased vasodilation], in Forearm, Blood Vessels (PMID 15772515)
- Miconazole inhibits the reaction [Nicorandil results in increased vasodilation], in Forearm, Blood Vessels (PMID 15772515)
- Nicorandil results in increased vasodilation, in Forearm, Blood Vessels (PMID 15772515)
